Neuregulin

Organism: Homo sapiens

Subunits
Pro-neuregulin-1, membrane-bound isoform (NRG1, UniProt Q02297), 2 copies. Direct ligand for ERBB3 and ERBB4 tyrosine kinase receptors. Concomitantly recruits ERBB1 and ERBB2 coreceptors, resulting in ligand-stimulated tyrosine phosphorylation and activation of the ERBB receptors. The multiple isoforms perform diverse functions such as inducing growth and differentiation of epithelial, glial, neuronal, and skeletal muscle cells; inducing expression of acetylcholine receptor in synaptic vesicles during the formation of the neuromuscular junction; stimulating lobuloalveolar budding and milk production in the mammary gland and inducing differentiation of mammary tumor cells; stimulating Schwann cell proliferation; implication in the development of the myocardium such as trabeculation of the developing heart. Isoform 10 may play a role in motor and sensory neuron development.
Pro-neuregulin-2, membrane-bound isoform (NRG2, UniProt O14511). Direct ligand for ERBB3 and ERBB4 tyrosine kinase receptors. Concomitantly recruits ERBB1 and ERBB2 coreceptors, resulting in ligand-stimulated tyrosine phosphorylation and activation of the ERBB receptors. May also promote the heterodimerization with the EGF receptor.
Pro-neuregulin-3, membrane-bound isoform (NRG3, UniProt P56975). Direct ligand for the ERBB4 tyrosine kinase receptor. Binding results in ligand-stimulated tyrosine phosphorylation and activation of the receptor. Does not bind to the EGF receptor, ERBB2 or ERBB3 receptors. May be a survival factor for oligodendrocytes.

Regulation
Neuregulin activates (+) Epidermal growth factor receptor